Relations of Homo sapiens ANXA2 in Comparative Toxicogenomics Database, through Pathway Commons
This database curates links between chemicals and genes. Its gene-to-gene pairs are inferred by rule, often only because both genes are linked to the same chemical, so the cited papers may not show a direct effect.

ANXA2 has its expression controlled by NOG [PMID 27188386]; TNF [PMID 30547786]; TP53 [PMID 15152939]; TYMS [PMID 15152939].
ANXA2 has its state changed by ABCB1 [PMID 23896426, 25728017]; ALAD [PMID 16341691, 19515364, 20510440, 23896426, 30025905, 30081045]; ALDH2 [PMID 23896426, 28212632]; BACH1 [PMID 23896426, 36096218]; FLOT1 [PMID 22669515, 25895662]; FLOT2 [PMID 22669515, 25895662]; GCLM [PMID 23896426, 25728017]; GSTT1 [PMID 23896426, 25728017]; HECTD4 [PMID 23896426, 28212632]; MT2A [PMID 22005883, 23896426]; MYL2 [PMID 23896426, 28212632]; OGA; SLC11A2 [PMID 23896426, 25483413]; SLC4A7 [PMID 17687451, 23896426]; STIM1 [PMID 1309948, 2457808, 2844759, 5961668, 6218823, 8107964 and 54 more]; TRPC1 [PMID 1309948, 2457808, 2844759, 5961668, 6218823, 8107964 and 54 more]; VDR [PMID 19515364, 20692022, 23433214, 23896426].
ANXA2 is affected by (+)-catechin [PMID 15465739]; (-)-demecolcine [PMID 23649840]; 1-chloro-2,4-dinitrobenzene [PMID 16314067]; 17beta-estradiol [PMID 20823114]; 2,3-dimethoxynaphthalene-1,4-dione [PMID 17547211, 37788135]; 2-amino-14,16-dimethyloctadecan-3-ol [PMID 32044396]; 4,4'-sulfonyldiphenol [PMID 34186270]; 5-aza-2'-deoxycytidine [PMID 17330099, 19294695]; 5-fluorouracil [PMID 15152939]; 9-cis-retinoic acid [PMID 28886987]; Arsenic [PMID 18414638]; Arsenic Trioxide [PMID 12165291, 17547211, 19642359, 19781379, 21223737]; Bisphenol B [PMID 34186270]; CGP 52608 [PMID 28238834]; Enterolactone [PMID 19167446]; FREE Fe [PMID 20368581]; ICI D1694 [PMID 15152939]; Iron [PMID 20368581]; Lactic Acid [PMID 30851411]; Mercury [PMID 17547211]; N-benzyloxycarbonyl-L-leucyl-L-leucyl-L-leucinal [PMID 31806706]; N-methyl-4-phenylpyridinium [PMID 12710931, 24675778, 26558463]; N-nitrosodimethylamine [PMID 14600272, 17547211, 25380136]; Resveratrol [PMID 18089832, 23750556]; Rosiglitazone [PMID 19556978].
ANXA2 is affected by Vincristine [PMID 23649840]; Vitamin D metabolite [PMID 20368581]; all-trans-retinoic acid [PMID 12165291, 15498508, 16140955, 16197459, 19642359, 23724009 and 2 more]; antimycin A [PMID 33512557]; artenimol; asbestos [PMID 20682992]; azoxystrobin [PMID 33512557]; belinostat [PMID 26272509, 27188386]; benzo[a]pyrene [PMID 22228805, 27901495, 32234424, 32417428, 32717239]; benzo[e]pyrene [PMID 30157460]; bis(2-ethylhexyl) phthalate [PMID 31163220]; bisphenol A [PMID 15223131, 22649256, 25047013, 25181051, 26063408, 29275510 and 8 more]; bisphenol F [PMID 34186270]; bucladesine [PMID 20823114]; cadmium atom [PMID 17547211, 24376830]; cadmium dichloride [PMID 17547211]; caffeine [PMID 35688186]; calcitriol [PMID 21592394]; carboxin [PMID 33512557]; chloropicrin [PMID 26352163]; chromium atom [PMID 17547211]; copper(II) oxide [PMID 25470785]; copper(II) sulfate [PMID 19549813]; coumarin [PMID 35688186]; coumestrol [PMID 19167446].
ANXA2 is affected by crocidolite asbestos [PMID 29553831]; cyclosporin A [PMID 22147139]; cytarabine [PMID 12165291, 21198554]; daunorubicin [PMID 21223737]; dicrotophos [PMID 28302478]; dorsomorphin [PMID 27188386]; doxorubicin [PMID 22016648, 29803840]; entinostat [PMID 26272509, 27188386]; enzyme inhibitor [PMID 23301498]; gallic acid [PMID 34408198]; hexadecanoic acid [PMID 30547786]; hydralazine [PMID 17183730]; hydrogen peroxide [PMID 34581912]; ibuprofen [PMID 18351690]; irinotecan [PMID 15152939]; isobutanol [PMID 29432896]; ivermectin [PMID 32959892]; lasalocid [PMID 37788135]; lead(0) [PMID 19921347]; medroxyprogesterone acetate [PMID 20823114]; mercury dibromide [PMID 26272509, 27188386]; methapyrilene [PMID 30157460]; methylmercury chloride [PMID 28001369]; nickel atom [PMID 25583101]; nickel dichloride [PMID 11250053].
ANXA2 is affected by nickel sulfate [PMID 16314067]; oleic acid [PMID 30547786]; ouabain [PMID 17268060]; oxaliplatin [PMID 15152939]; ozone [PMID 35430440]; p-chloromercuribenzoic acid [PMID 26272509, 27188386]; panobinostat [PMID 26272509, 27188386]; phenylmercury acetate [PMID 26272509, 27188386]; picoxystrobin [PMID 33512557]; poly(propyleneimine) analog [PMID 16308212]; potassium dichromate [PMID 17547211]; quercetin [PMID 15221776]; quinoline [PMID 18645022]; ribonucleotide; rotenone [PMID 22016648, 23186747, 33512557]; silicon dioxide [PMID 25895662]; sodium dichromate [PMID 17685462, 22155349]; tamibarotene [PMID 15498508]; testosterone [PMID 21592394]; thalidomide [PMID 19954599]; thifluzamide [PMID 33512557]; titanium dioxide [PMID 21439344]; trichostatin A [PMID 19294695, 24935251, 26272509, 27188386]; triphenyltin analog [PMID 31634547]; tris(2-butoxyethyl) phosphate [PMID 29024780].
ANXA2 is affected by urethane [PMID 28818685]; valproic acid [PMID 17183730, 17292431, 19101580, 23179753, 24383497, 24935251 and 4 more]; vorinostat [PMID 17330099, 26272509, 27188386]; zinc sulfate [PMID 25162517]; zoledronic acid [PMID 28871336].
ANXA2 is in a complex with RORA.